Curated chemical-gene interactions, Comparative Toxicogenomics Database
Organism: organism not stated

The compound results in decreased activity of protein:
- FGFR1, KDR, PDGFRB (PMID 14760097)
- FGF1 (PMID 15739567)

Interactions in context:
- the compound inhibits the reaction [PDGFB protein results in increased activity of PDGFRB protein] (PMID 17268099)

Compound: orantinib (MeSH C412603)
